beta-tabtoxin (cpd32221) in ModelSEED biochemistry

formula C11H19N3O6, charge 0, mass 289.288; SMILES C[C@@H](O)[C@H](NC(=O)[C@@H]([NH3+])CC[C@]1(O)CNC1=O)C(=O)[O-]; InChIKey BFSBNVPBVGFFCF-WDOVLDDZSA-N

Synonyms: wild fire toxin

MetaCyc CPD-20753

Formed in:
- ATP + L-Threonine + tabtoxinine-beta-lactam <=> PPi + AMP + H+ + beta-tabtoxin (rxn47904)
Consumed in:
- beta-tabtoxin <=> N-[(2S,5S)-5-(aminomethyl)-5-hydroxy-6-oxopiperidine-2-carbonyl]-L-threonine (rxn45348)
- H2O + beta-tabtoxin <=> L-Threonine + tabtoxinine-beta-lactam (rxn47716)